Pyrroloquinoline quinone biosynthesis in Pseudomonas protegens (strain DSM 19095 / LMG 27888 / CFBP 6595 / CHA0)

Class: Cofactor biosynthesis

Member: Coenzyme PQQ synthesis protein A, gene pqqA, UniProt P55171
  Function: Required for coenzyme pyrroloquinoline quinone (PQQ) biosynthesis. PQQ is probably formed by cross-linking a specific glutamate to a specific tyrosine residue and excising these residues from the peptide (By similarity).
Member: Coenzyme PQQ synthesis protein B, gene pqqB, UniProt P55172
  Function: May be involved in the transport of PQQ or its precursor to the periplasm.
Member: Pyrroloquinoline-quinone synthase, gene pqqC, UniProt P55173, EC 1.3.3.11
  6-(2-amino-2-carboxyethyl)-7,8-dioxo-1,2,3,4,7,8-hexahydroquinoline-2,4-dicarboxylate + 3 O2 = pyrroloquinoline quinone + 2 H2O2 + 2 H2O + H(+) [RHEA:10692]
Member: Coenzyme PQQ synthesis protein F, gene pqqF, UniProt P55174, EC 3.4.24.-
  Cofactors: Zn(2+)
  Function: Required for coenzyme pyrroloquinoline quinone (PQQ) biosynthesis. It is thought that this protein is a protease that cleaves peptides bond in a small peptide (gene pqqA), providing the glutamate and tyrosine residues which are necessary for the synthesis of PQQ (By similarity).
